Ortholog: epsin
KEGG ortholog K12471
Symbol: EPN

Pathways
Endocytosis (map04144)

Functional classification
KEGG Orthology (KO) > Brite Hierarchies > Protein families: genetic information processing > Membrane trafficking
Membrane trafficking > Endocytosis > Clathrin-mediated endocytosis > Other core components

Genes in model organisms
Homo sapiens (human): EPN2, EPN1, EPN3
Mus musculus (house mouse): Epn1, Epn2, Epn3
Drosophila melanogaster (fruit fly): lqf
Caenorhabditis elegans (nematode): epn-1
Saccharomyces cerevisiae (budding yeast): ENT1, ENT5, ENT3, ENT2
Arabidopsis thaliana (thale cress): AT2G43160, AT3G46540, AT3G59290, AT5G11710
Rattus norvegicus (rat): Epn1, Epn3, Epn2
Danio rerio (zebrafish): epn1a, epn2, epn3b, epn3a
Schizosaccharomyces pombe (fission yeast): ent1, ent3
Oryza sativa japonica (Japanese rice): 4327195, 4336871, 4346362, 9268417

References
Rosenthal JA et al. The epsins define a family of proteins that interact with components of the clathrin coat and contain a new protein module. J Biol Chem 274:33959-65 (1999) doi:10.1074/jbc.274.48.33959
